Pathway figure: Mechanism diagram about how ADAM8 contribute to alcoholic liver fibrosis (ALF)
Paper: ADAM8 promotes alcoholic liver fibrosis through the MAPK signaling pathway. Mengli Yang, et al. J Physiol Sci. 2024;74(NA). PMC11481351, F9
Automatic matches of the figure's words to Homo sapiens gene names (unchecked): ADAM8, EPHB2, MAPK1, MAPK3, MAPK8, MAPK9, MAPK10, FUT1, IL1B, CRK, MAPK14, AIMP2, GRAP2, AHSA1, POLDIP2, MAPK11, MAPK12, MAPK13, TNF, PDGFA, PDGFB, PDGFC, PDGFD

Caption: Mechanism diagram about how ADAM8 contribute to alcoholic liver fibrosis (ALF). Chronic alcohol consumption leads to the activation of hepatic stellate cells (HSCs), transitioning them from a quiescent state to an active state. In their active state, these HSCs begin producing pro-inflammatory and pro-fibrogenic cytokines, including IL-1, TGFβ1, PDGF, and TNF-α. ADAM8 expression is upregulated in response to these inflammatory signals, which subsequently activates the MAPK signaling pathway, including the phosphorylation of ERK, JNK, and p38 MAPK. This signaling cascade promotes further activation and proliferation of HSCs, which accelerates the fibrogenic process and contributes to the development of alcoholic liver fibrosis
